Time Dependent Pathway Activation of Signalling Cascades in Rat Organs after Short-Term Hyperoxia
PMC6073502

Candidate Homo sapiens genes, from OCR of the figure and alias matching: SNCA, ACTR3, TUBA1A, SUMO3, NUMB, STAT3, GOT1, SERP1, GDI2, RARA, PPP2R2A, PDIA3, RAB1A, TAP1, TUBB3, STOML2, PRDX2, RPSA, PDHB, RPLP0, COX4I1, CYC1, MDH1, BSG, MDH2, MGST3, HSPB1, CCT2, AKR1A1, MIF, ST13, ENO1, ACY1, LGMN, GNAS, SLC34A1, ACAT1, FBP1, ALDOB, MEP1A, GDA, BPNT1, RSF1
